SynGO synapse annotation of Adora3
Organism: Mus musculus
Type: Gene Ontology causal activity model
Rationale: Immunolabellings of neuromuscular junctions using two different commercial antibodies directed against adenosine A3 receptors were performed. These experiments indicated the presence of A3Rs at NMJ synapses. A3R immunoreactivity did not co-localize with the glial marker S-100, but with the presynaptic membrane marker syntaxin and the muscle membrane marker acetylcholine receptors. The specificity of the antibodies was assessed by Western blot and pre-incubation of the primary antibody with a control peptide (see material and methods). Further, primary antibody was omitted for IHC to control for unspecific staining by the secondary antibodies.. Experimental description: Experiments were performed on the Levator auris longus (LAL) muscle of adult male Swiss mice (30-40 days postnatal; Criffa, Barcelona, Spain).
Gene products: Adora3

Annotated activities:
1. activity of Adora3 [confocal microscopy, immunodetection assay: PMID 24754634]
   occurs in: synapse (part of neuromuscular junction) [PMID 24754634]